Pathway figure: Soluble fibrinogen like protein 2 (sFGL2), the novel effector molecule for immunoregulation
Paper: Soluble fibrinogen like protein 2 (sFGL2), the novel effector molecule for immunoregulation. Xin-guang Liu, et al. Oncotarget. 2017 Jan 10;8(2):3711-3723. PMC5356913, F2
Candidate Homo sapiens genes, from OCR of the figure and alias matching: BTK, SYK, RHO
Candidate Mus musculus genes, from OCR of the figure and alias matching: Btk, Syk, Rho, ras

Caption: A. ITAM/ITIM-dependent signaling pathway. Upon FcγRIII crosslinking, LYN phosphorylates ITAM in the cytoplasmic domain of FcγR γ-chain, this creates SRC homology 2 (SH2) docking sites for SYK, which subsequently activates PI3K and SOS, et al. Generation of Ptdlns (3,4,5)P3 by PI3K recruits BTK and PLCγ, which further leads to activation of downstream kinases and the release of calcium from ER. Binding of sFGL2 to FcγRIIb leads to phosphorylation of the ITIM in the cytoplasmic tail of FcγRIIb by LYN. This results in hydrolysis of Ptdlns (3,4,5)P3 into Ptdlns (3,4,5)P2 and inhibition of RAS, thus attenuating the activating-FcγR-mediated cell activation. B. Triggering of FcγRIIb can lead to cell apoptosis through ITIM- and SHIP-independent signaling pathways which involve the cABL kinase family, BTK, and JNK.
